A KEGG reference pathway (all organisms) (part 1 of 2)

Reaction sequence 1:
(1) Pyruvate => (S)-2-Acetolactate. Reaction R00226: (S)-2-Acetolactate + CO2 <=> 2 Pyruvate [EC 2.2.1.6]. Catalysed by acetolactate synthase I/II/III large subunit (ilvB, ilvG, K01652); acetolactate synthase I/III small subunit (ilvH, ilvN, K01653); acetolactate synthase II small subunit (ilvM, K11258).
(2) Reaction R05071: (S)-2-Acetolactate <=> 3-Hydroxy-3-methyl-2-oxobutanoic acid [EC 1.1.1.86, 5.4.99.3]. Catalysed by ketol-acid reductoisomerase (ilvC, K00053).
(3) 3-Hydroxy-3-methyl-2-oxobutanoic acid => (R)-2,3-Dihydroxy-3-methylbutanoate. Reaction R04440: (R)-2,3-Dihydroxy-3-methylbutanoate + NADP+ <=> 3-Hydroxy-3-methyl-2-oxobutanoic acid + NADPH + H+ [EC 1.1.1.86]. Catalysed by ketol-acid reductoisomerase (ilvC, K00053).
  Alternative to steps 2-3: (S)-2-Acetolactate => (R)-2,3-Dihydroxy-3-methylbutanoate. Reaction R04439: (R)-2,3-Dihydroxy-3-methylbutanoate + NADP+ <=> (S)-2-Acetolactate + NADPH + H+ [EC 1.1.1.383, 1.1.1.86]. Catalysed by ketol-acid reductoisomerase (ilvC, K00053).
(4) (R)-2,3-Dihydroxy-3-methylbutanoate => 3-Methyl-2-oxobutanoic acid. Reaction R04441: (R)-2,3-Dihydroxy-3-methylbutanoate <=> 3-Methyl-2-oxobutanoic acid + H2O [EC 4.2.1.9]. Catalysed by dihydroxy-acid dehydratase (ilvD, K01687).
(5) 3-Methyl-2-oxobutanoic acid <=> L-Valine. Reaction R01214: L-Valine + 2-Oxoglutarate <=> 3-Methyl-2-oxobutanoic acid + L-Glutamate [EC 2.6.1.42, 2.6.1.6]. Catalysed by branched-chain amino acid aminotransferase (ilvE, K00826).
(6) New starting compound: 2-Oxobutanoate => (S)-2-Aceto-2-hydroxybutanoate. Reaction R08648: Pyruvate + 2-Oxobutanoate <=> (S)-2-Aceto-2-hydroxybutanoate + CO2 [EC 2.2.1.6]. Catalysed by acetolactate synthase I/II/III large subunit (ilvB, ilvG, K01652); acetolactate synthase I/III small subunit (ilvH, ilvN, K01653); acetolactate synthase II small subunit (ilvM, K11258).
(7) Reaction R05069: (S)-2-Aceto-2-hydroxybutanoate <=> (R)-3-Hydroxy-3-methyl-2-oxopentanoate [EC 1.1.1.86, 5.4.99.3]. Catalysed by ketol-acid reductoisomerase (ilvC, K00053).
(8) (R)-3-Hydroxy-3-methyl-2-oxopentanoate => (R)-2,3-Dihydroxy-3-methylpentanoate. Reaction R05068: (R)-2,3-Dihydroxy-3-methylpentanoate + NADP+ <=> (R)-3-Hydroxy-3-methyl-2-oxopentanoate + NADPH + H+ [EC 1.1.1.86]. Catalysed by ketol-acid reductoisomerase (ilvC, K00053).
(9) (R)-2,3-Dihydroxy-3-methylpentanoate => (S)-3-Methyl-2-oxopentanoic acid. Reaction R05070: (R)-2,3-Dihydroxy-3-methylpentanoate <=> (S)-3-Methyl-2-oxopentanoic acid + H2O [EC 4.2.1.9]. Catalysed by dihydroxy-acid dehydratase (ilvD, K01687).
(10) (S)-3-Methyl-2-oxopentanoic acid <=> L-Isoleucine. Reaction R02199: L-Isoleucine + 2-Oxoglutarate <=> (S)-3-Methyl-2-oxopentanoic acid + L-Glutamate [EC 2.6.1.42]. Catalysed by branched-chain amino acid aminotransferase (ilvE, K00826).

Reaction sequence 2:
(1) L-Aspartate => 4-Phospho-L-aspartate. Reaction R00480: ATP + L-Aspartate <=> ADP + 4-Phospho-L-aspartate [EC 2.7.2.4]. Catalysed by aspartate kinase (lysC, K00928); bifunctional aspartokinase / homoserine dehydrogenase 1 (thrA, K12524); bifunctional aspartokinase / homoserine dehydrogenase 2 (metL, K12525); bifunctional diaminopimelate decarboxylase / aspartate kinase (lysAC, K12526).
(2) 4-Phospho-L-aspartate => L-Aspartate 4-semialdehyde. Reaction R02291: L-Aspartate 4-semialdehyde + Orthophosphate + NADP+ <=> 4-Phospho-L-aspartate + NADPH + H+ [EC 1.2.1.11]. Catalysed by aspartate-semialdehyde dehydrogenase (asd, K00133).
(3) L-Aspartate 4-semialdehyde => (2S,4S)-4-Hydroxy-2,3,4,5-tetrahydrodipicolinate. Reaction R10147: L-Aspartate 4-semialdehyde + Pyruvate <=> (2S,4S)-4-Hydroxy-2,3,4,5-tetrahydrodipicolinate + H2O [EC 4.3.3.7]. Catalysed by 4-hydroxy-tetrahydrodipicolinate synthase (dapA, K01714).
(4) (2S,4S)-4-Hydroxy-2,3,4,5-tetrahydrodipicolinate => 2,3,4,5-Tetrahydrodipicolinate. Reaction R04198: 2,3,4,5-Tetrahydrodipicolinate + NAD+ + H2O <=> (2S,4S)-4-Hydroxy-2,3,4,5-tetrahydrodipicolinate + NADH + H+ [EC 1.17.1.8]. Catalysed by 4-hydroxy-tetrahydrodipicolinate reductase (dapB, K00215). Alternatively: Reaction R04199: 2,3,4,5-Tetrahydrodipicolinate + NADP+ + H2O <=> (2S,4S)-4-Hydroxy-2,3,4,5-tetrahydrodipicolinate + NADPH + H+ [EC 1.17.1.8]. Catalysed by 4-hydroxy-tetrahydrodipicolinate reductase (dapB, K00215).
(5) 2,3,4,5-Tetrahydrodipicolinate => N-Acetyl-L-2-amino-6-oxopimelate. Reaction R04364: 2,3,4,5-Tetrahydrodipicolinate + Acetyl-CoA + H2O <=> N-Acetyl-L-2-amino-6-oxopimelate + CoA [EC 2.3.1.89, 2.3.1.-]. Catalysed by tetrahydrodipicolinate N-acetyltransferase (dapH, dapD, K05822).
(6) N-Acetyl-L-2-amino-6-oxopimelate => N6-Acetyl-LL-2,6-diaminoheptanedioate. Reaction R04467: N6-Acetyl-LL-2,6-diaminoheptanedioate + 2-Oxoglutarate <=> N-Acetyl-L-2-amino-6-oxopimelate + L-Glutamate [EC 2.6.1.-]. Catalysed by aminotransferase (patA, K00841).
(7) N6-Acetyl-LL-2,6-diaminoheptanedioate => LL-2,6-Diaminoheptanedioate. Reaction R02733: N6-Acetyl-LL-2,6-diaminoheptanedioate + H2O <=> Acetate + LL-2,6-Diaminoheptanedioate [EC 3.5.1.47]. Catalysed by N-acetyldiaminopimelate deacetylase (dapL, K05823).
(8) Reaction R02735: LL-2,6-Diaminoheptanedioate <=> meso-2,6-Diaminoheptanedioate [EC 5.1.1.7]. Catalysed by diaminopimelate epimerase (dapF, K01778).
(9) meso-2,6-Diaminoheptanedioate => L-Lysine. Reaction R00451: meso-2,6-Diaminoheptanedioate <=> L-Lysine + CO2 [EC 4.1.1.20]. Catalysed by diaminopimelate decarboxylase (lysA, K01586); bifunctional diaminopimelate decarboxylase / aspartate kinase (lysAC, K12526).

Reaction sequence 3:
(1) L-Aspartate => 4-Phospho-L-aspartate. Reaction R00480 (lysC, thrA, metL, lysAC), as in step 1 of reaction sequence 2.
(2) 4-Phospho-L-aspartate => L-Aspartate 4-semialdehyde. Reaction R02291 (asd), as in step 2 of reaction sequence 2.
(3) L-Aspartate 4-semialdehyde => (2S,4S)-4-Hydroxy-2,3,4,5-tetrahydrodipicolinate. Reaction R10147 (dapA), as in step 3 of reaction sequence 2.
(4) (2S,4S)-4-Hydroxy-2,3,4,5-tetrahydrodipicolinate => 2,3,4,5-Tetrahydrodipicolinate. Reaction R04198 (dapB), as in step 4 of reaction sequence 2. Alternatively: Reaction R04199 (dapB), as in step 4 of reaction sequence 2.
(5) 2,3,4,5-Tetrahydrodipicolinate => N-Succinyl-2-L-amino-6-oxoheptanedioate. Reaction R04365: Succinyl-CoA + 2,3,4,5-Tetrahydrodipicolinate + H2O <=> CoA + N-Succinyl-2-L-amino-6-oxoheptanedioate [EC 2.3.1.117]. Catalysed by 2,3,4,5-tetrahydropyridine-2,6-dicarboxylate N-succinyltransferase (dapD, K00674).
(6) N-Succinyl-2-L-amino-6-oxoheptanedioate => N-Succinyl-LL-2,6-diaminoheptanedioate. Reaction R04475: N-Succinyl-LL-2,6-diaminoheptanedioate + 2-Oxoglutarate <=> N-Succinyl-2-L-amino-6-oxoheptanedioate + L-Glutamate [EC 2.6.1.17]. Catalysed by acetylornithine/N-succinyldiaminopimelate aminotransferase (argD, K00821); N-succinyldiaminopimelate aminotransferase (dapC, K14267).
(7) N-Succinyl-LL-2,6-diaminoheptanedioate => LL-2,6-Diaminoheptanedioate. Reaction R02734: N-Succinyl-LL-2,6-diaminoheptanedioate + H2O <=> Succinate + LL-2,6-Diaminoheptanedioate [EC 3.5.1.18]. Catalysed by succinyl-diaminopimelate desuccinylase (dapE, K01439).
(8) LL-2,6-Diaminoheptanedioate => meso-2,6-Diaminoheptanedioate. Reaction R02735 (dapF), as in step 8 of reaction sequence 2.
(9) meso-2,6-Diaminoheptanedioate => L-Lysine. Reaction R00451 (lysA, lysAC), as in step 9 of reaction sequence 2.

Reaction sequence 4:
(1) L-Aspartate => 4-Phospho-L-aspartate. Reaction R00480 (lysC, thrA, metL, lysAC), as in step 1 of reaction sequence 2.
(2) 4-Phospho-L-aspartate => L-Aspartate 4-semialdehyde. Reaction R02291 (asd), as in step 2 of reaction sequence 2.
(3) L-Aspartate 4-semialdehyde => L-Homoserine. Reaction R01773: L-Homoserine + NAD+ <=> L-Aspartate 4-semialdehyde + NADH + H+ [EC 1.1.1.3]. Catalysed by homoserine dehydrogenase (hom, K00003); bifunctional aspartokinase / homoserine dehydrogenase 1 (thrA, K12524); bifunctional aspartokinase / homoserine dehydrogenase 2 (metL, K12525). Alternatively: Reaction R01775: L-Homoserine + NADP+ <=> L-Aspartate 4-semialdehyde + NADPH + H+ [EC 1.1.1.3]. Catalysed by homoserine dehydrogenase (hom, K00003); bifunctional aspartokinase / homoserine dehydrogenase 1 (thrA, K12524); bifunctional aspartokinase / homoserine dehydrogenase 2 (metL, K12525).
(4) L-Homoserine => O-Succinyl-L-homoserine. Reaction R01777: Succinyl-CoA + L-Homoserine <=> CoA + O-Succinyl-L-homoserine [EC 2.3.1.46]. Catalysed by homoserine O-acetyltransferase/O-succinyltransferase (metX, K00641); homoserine O-succinyltransferase/O-acetyltransferase (metA, K00651).
(5) O-Succinyl-L-homoserine => L-Cystathionine. Reaction R03260: O-Succinyl-L-homoserine + L-Cysteine <=> L-Cystathionine + Succinate [EC 2.5.1.48]. Catalysed by cystathionine gamma-synthase (metB, K01739).
(6) From the product of step 3: L-Homoserine => O-Phospho-L-homoserine. Reaction R01771: ATP + L-Homoserine <=> ADP + O-Phospho-L-homoserine [EC 2.7.1.39]. Catalysed by homoserine kinase (thrB, K00872); phosphoserine / homoserine phosphotransferase (thrH, K02203); homoserine kinase type II (thrB2, K02204).
(7) O-Phospho-L-homoserine => L-Cystathionine. Reaction R13363: O-Phospho-L-homoserine + L-Cysteine <=> L-Cystathionine + Orthophosphate [EC 2.5.1.160]. Catalysed by plant cystathionine gamma-synthase (CGS1, K27857).
(8) L-Cystathionine => L-Homocysteine. Reaction R01286: L-Cystathionine + H2O <=> L-Homocysteine + Ammonia + Pyruvate [EC 4.4.1.13]. Catalysed by cysteine-S-conjugate beta-lyase (metC, K01760); cysteine-S-conjugate beta-lyase (patB, malY, K14155).
(9) L-Homocysteine => L-Methionine. Reaction R00946: 5-Methyltetrahydrofolate + L-Homocysteine <=> Tetrahydrofolate + L-Methionine [EC 2.1.1.13]. Catalysed by 5-methyltetrahydrofolate--homocysteine methyltransferase (metH, MTR, K00548); methionine synthase / methylenetetrahydrofolate reductase (NADH) (yitJ, K24042). Alternatively: Reaction R04405: 5-Methyltetrahydropteroyltri-L-glutamate + L-Homocysteine <=> Tetrahydropteroyltri-L-glutamate + L-Methionine [EC 2.1.1.14]. Catalysed by 5-methyltetrahydropteroyltriglutamate--homocysteine methyltransferase (metE, K00549).

Reaction sequence 5:
(1) L-Glutamate => N-Acetyl-L-glutamate. Reaction R00259: Acetyl-CoA + L-Glutamate <=> CoA + N-Acetyl-L-glutamate [EC 2.3.1.1]. Catalysed by amino-acid N-acetyltransferase (ARG2, K00618); amino-acid N-acetyltransferase (argA, K00619); glutamate N-acetyltransferase / amino-acid N-acetyltransferase (argJ, K00620); N-acetylglutamate synthase (NAGS, K11067); argininosuccinate lyase / amino-acid N-acetyltransferase (argHA, K14681); amino-acid N-acetyltransferase (argAB, K14682); N-acetylglutamate synthase (K22476); N-acetylglutamate synthase (argO, K22477); bifunctional N-acetylglutamate synthase/kinase (K22478).
(2) N-Acetyl-L-glutamate => N-Acetyl-L-glutamate 5-phosphate. Reaction R02649: ATP + N-Acetyl-L-glutamate <=> ADP + N-Acetyl-L-glutamate 5-phosphate [EC 2.7.2.8]. Catalysed by acetylglutamate kinase (argB, K00930); N-acetyl-gamma-glutamyl-phosphate reductase / acetylglutamate kinase (ARG56, K12659); bifunctional N-acetylglutamate synthase/kinase (K22478).
(3) N-Acetyl-L-glutamate 5-phosphate => N-Acetyl-L-glutamate 5-semialdehyde. Reaction R03443: N-Acetyl-L-glutamate 5-semialdehyde + Orthophosphate + NADP+ <=> N-Acetyl-L-glutamate 5-phosphate + NADPH + H+ [EC 1.2.1.38]. Catalysed by N-acetyl-gamma-glutamyl-phosphate reductase (argC, K00145); N-acetyl-gamma-glutamyl-phosphate reductase / acetylglutamate kinase (ARG56, K12659).
(4) N-Acetyl-L-glutamate 5-semialdehyde => N-Acetylornithine. Reaction R02283: N-Acetylornithine + 2-Oxoglutarate <=> N-Acetyl-L-glutamate 5-semialdehyde + L-Glutamate [EC 2.6.1.11]. Catalysed by acetylornithine aminotransferase (argD, K00818); acetylornithine/N-succinyldiaminopimelate aminotransferase (argD, K00821).
(5) N-Acetylornithine + Carbamoyl phosphate => N-Acetyl-L-citrulline. Reaction R07245: Carbamoyl phosphate + N-Acetylornithine <=> Orthophosphate + N-Acetyl-L-citrulline [EC 2.1.3.9]. Catalysed by N-acetylornithine carbamoyltransferase (argF, K09065).
(6) N-Acetyl-L-citrulline => L-Citrulline. Reaction R09107: N-Acetyl-L-citrulline + H2O <=> Acetate + L-Citrulline [EC 3.5.1.16]. Catalysed by acetylornithine deacetylase (argE, K01438).
(7) L-Citrulline + L-Aspartate => N-(L-Arginino)succinate. Reaction R01954: ATP + L-Citrulline + L-Aspartate <=> AMP + Diphosphate + N-(L-Arginino)succinate [EC 6.3.4.5]. Catalysed by argininosuccinate synthase (argG, ASS1, K01940).
(8) N-(L-Arginino)succinate => L-Arginine + Fumarate. Reaction R01086: N-(L-Arginino)succinate <=> Fumarate + L-Arginine [EC 4.3.2.1]. Catalysed by argininosuccinate lyase (argH, ASL, K01755); argininosuccinate lyase / amino-acid N-acetyltransferase (argHA, K14681).

Reaction sequence 6:
(1) L-Aspartate => 4-Phospho-L-aspartate. Reaction R00480 (lysC, thrA, metL, lysAC), as in step 1 of reaction sequence 2.
(2) 4-Phospho-L-aspartate => L-Aspartate 4-semialdehyde. Reaction R02291 (asd), as in step 2 of reaction sequence 2.
(3) L-Aspartate 4-semialdehyde => (2S,4S)-4-Hydroxy-2,3,4,5-tetrahydrodipicolinate. Reaction R10147 (dapA), as in step 3 of reaction sequence 2.
(4) (2S,4S)-4-Hydroxy-2,3,4,5-tetrahydrodipicolinate => 2,3,4,5-Tetrahydrodipicolinate. Reaction R04198 (dapB), as in step 4 of reaction sequence 2. Alternatively: Reaction R04199 (dapB), as in step 4 of reaction sequence 2.
(5) 2,3,4,5-Tetrahydrodipicolinate => L-2-Amino-6-oxoheptanedioate. Reaction R04336: L-2-Amino-6-oxoheptanedioate <=> 2,3,4,5-Tetrahydrodipicolinate + H2O. Non-enzymatic.
(6) L-2-Amino-6-oxoheptanedioate => meso-2,6-Diaminoheptanedioate. Reaction R02755: meso-2,6-Diaminoheptanedioate + NADP+ + H2O <=> L-2-Amino-6-oxoheptanedioate + Ammonia + NADPH + H+ [EC 1.4.1.16]. Catalysed by diaminopimelate dehydrogenase (dapdh, K03340).
(7) meso-2,6-Diaminoheptanedioate => L-Lysine. Reaction R00451 (lysA, lysAC), as in step 9 of reaction sequence 2.

Reaction sequence 7:
(1) L-Aspartate => 4-Phospho-L-aspartate. Reaction R00480 (lysC, thrA, metL, lysAC), as in step 1 of reaction sequence 2.
(2) 4-Phospho-L-aspartate => L-Aspartate 4-semialdehyde. Reaction R02291 (asd), as in step 2 of reaction sequence 2.
(3) L-Aspartate 4-semialdehyde => (2S,4S)-4-Hydroxy-2,3,4,5-tetrahydrodipicolinate. Reaction R10147 (dapA), as in step 3 of reaction sequence 2.
(4) (2S,4S)-4-Hydroxy-2,3,4,5-tetrahydrodipicolinate => 2,3,4,5-Tetrahydrodipicolinate. Reaction R04198 (dapB), as in step 4 of reaction sequence 2. Alternatively: Reaction R04199 (dapB), as in step 4 of reaction sequence 2.
(5) 2,3,4,5-Tetrahydrodipicolinate => LL-2,6-Diaminoheptanedioate. Reaction R07613: LL-2,6-Diaminoheptanedioate + 2-Oxoglutarate <=> 2,3,4,5-Tetrahydrodipicolinate + L-Glutamate + H2O [EC 2.6.1.83]. Catalysed by LL-diaminopimelate aminotransferase (K10206).
(6) LL-2,6-Diaminoheptanedioate => meso-2,6-Diaminoheptanedioate. Reaction R02735 (dapF), as in step 8 of reaction sequence 2.
(7) meso-2,6-Diaminoheptanedioate => L-Lysine. Reaction R00451 (lysA, lysAC), as in step 9 of reaction sequence 2.

Reaction sequence 8:
(1) Phosphoenolpyruvate + D-Erythrose 4-phosphate => 2-Dehydro-3-deoxy-D-arabino-heptonate 7-phosphate. Reaction R01826: Phosphoenolpyruvate + D-Erythrose 4-phosphate + H2O <=> 2-Dehydro-3-deoxy-D-arabino-heptonate 7-phosphate + Orthophosphate [EC 2.5.1.54]. Catalysed by 3-deoxy-7-phosphoheptulonate synthase (aroF, aroG, K01626); 3-deoxy-7-phosphoheptulonate synthase (AROA2, aroA, K03856); 3-deoxy-7-phosphoheptulonate synthase / chorismate mutase (aroG, aroA, K13853).
(2) 2-Dehydro-3-deoxy-D-arabino-heptonate 7-phosphate => 3-Dehydroquinate. Reaction R03083: 2-Dehydro-3-deoxy-D-arabino-heptonate 7-phosphate <=> 3-Dehydroquinate + Orthophosphate [EC 4.2.3.4]. Catalysed by 3-dehydroquinate synthase (aroB, K01735); shikimate kinase / 3-dehydroquinate synthase (aroKB, K13829); pentafunctional AROM polypeptide (ARO1, K13830).
(3) 3-Dehydroquinate => 3-Dehydroshikimate. Reaction R03084: 3-Dehydroquinate <=> 3-Dehydroshikimate + H2O [EC 4.2.1.10]. Catalysed by 3-dehydroquinate dehydratase I (aroD, K03785); 3-dehydroquinate dehydratase II (aroQ, qutE, K03786); pentafunctional AROM polypeptide (ARO1, K13830); 3-dehydroquinate dehydratase / shikimate dehydrogenase (aroDE, DHQ-SDH, K13832).
(4) 3-Dehydroshikimate => Shikimate. Reaction R02413: Shikimate + NADP+ <=> 3-Dehydroshikimate + NADPH + H+ [EC 1.1.1.25, 1.1.1.282]. Catalysed by shikimate dehydrogenase (aroE, K00014); pentafunctional AROM polypeptide (ARO1, K13830); 3-dehydroquinate dehydratase / shikimate dehydrogenase (aroDE, DHQ-SDH, K13832).
(5) Shikimate => Shikimate 3-phosphate. Reaction R02412: ATP + Shikimate <=> ADP + Shikimate 3-phosphate [EC 2.7.1.71]. Catalysed by shikimate kinase (aroK, aroL, K00891); shikimate kinase / 3-dehydroquinate synthase (aroKB, K13829); pentafunctional AROM polypeptide (ARO1, K13830).
(6) Shikimate 3-phosphate => 5-O-(1-Carboxyvinyl)-3-phosphoshikimate. Reaction R03460: Phosphoenolpyruvate + Shikimate 3-phosphate <=> Orthophosphate + 5-O-(1-Carboxyvinyl)-3-phosphoshikimate [EC 2.5.1.19]. Catalysed by 3-phosphoshikimate 1-carboxyvinyltransferase (aroA, K00800); pentafunctional AROM polypeptide (ARO1, K13830); cyclohexadieny/prephenate dehydrogenase / 3-phosphoshikimate 1-carboxyvinyltransferase (K24018).
(7) 5-O-(1-Carboxyvinyl)-3-phosphoshikimate => Chorismate. Reaction R01714: 5-O-(1-Carboxyvinyl)-3-phosphoshikimate <=> Chorismate + Orthophosphate [EC 4.2.3.5]. Catalysed by chorismate synthase (aroC, K01736).

Reaction sequence 9:
(1) Glycerone phosphate <=> D-Glyceraldehyde 3-phosphate. Reaction R01015: D-Glyceraldehyde 3-phosphate <=> Glycerone phosphate [EC 5.3.1.1]. Catalysed by triosephosphate isomerase (TIM) (TPI, tpiA, K01803).
(2) D-Glyceraldehyde 3-phosphate <=> 3-Phospho-D-glyceroyl phosphate. Reaction R01061: D-Glyceraldehyde 3-phosphate + Orthophosphate + NAD+ <=> 3-Phospho-D-glyceroyl phosphate + NADH + H+ [EC 1.2.1.12, 1.2.1.59]. Catalysed by glyceraldehyde 3-phosphate dehydrogenase (phosphorylating) (GAPDH, gapA, K00134); glyceraldehyde-3-phosphate dehydrogenase (NAD(P)+) (phosphorylating) (gap2, gapB, K00150). Alternatively: Reaction R01063: D-Glyceraldehyde 3-phosphate + Orthophosphate + NADP+ <=> 3-Phospho-D-glyceroyl phosphate + NADPH + H+ [EC 1.2.1.13, 1.2.1.59]. Catalysed by glyceraldehyde-3-phosphate dehydrogenase (NAD(P)+) (phosphorylating) (gap2, gapB, K00150).
(3) 3-Phospho-D-glyceroyl phosphate <=> 3-Phospho-D-glycerate. Reaction R01512: ATP + 3-Phospho-D-glycerate <=> ADP + 3-Phospho-D-glyceroyl phosphate [EC 2.7.2.3]. Catalysed by phosphoglycerate kinase (PGK, pgk, K00927).
  Alternative to steps 2-3: D-Glyceraldehyde 3-phosphate => 3-Phospho-D-glycerate. Reaction R07159: D-Glyceraldehyde 3-phosphate + H2O + 2 Oxidized ferredoxin <=> 3-Phospho-D-glycerate + 2 H+ + 2 Reduced ferredoxin [EC 1.2.7.6]. Catalysed by glyceraldehyde-3-phosphate dehydrogenase (ferredoxin) (gapor, K11389).
(4) 3-Phospho-D-glycerate <=> 2-Phospho-D-glycerate. Reaction R01518: 2-Phospho-D-glycerate <=> 3-Phospho-D-glycerate [EC 5.4.2.11, 5.4.2.12]. Catalysed by 2,3-bisphosphoglycerate-dependent phosphoglycerate mutase (PGAM, gpmA, K01834); 2,3-bisphosphoglycerate-independent phosphoglycerate mutase (gpmI, K15633); 2,3-bisphosphoglycerate-dependent phosphoglycerate mutase (gpmB, K15634); 2,3-bisphosphoglycerate-independent phosphoglycerate mutase (apgM, K15635).
(5) 2-Phospho-D-glycerate <=> Phosphoenolpyruvate. Reaction R00658: 2-Phospho-D-glycerate <=> Phosphoenolpyruvate + H2O [EC 4.2.1.11]. Catalysed by enolase 1/2/3 (ENO1_2_3, eno, K01689); enolase 4 (ENO4, K27394).
(6) Phosphoenolpyruvate => Pyruvate. Reaction R00200: ATP + Pyruvate <=> ADP + Phosphoenolpyruvate [EC 2.7.1.40]. Catalysed by pyruvate kinase (PK, pyk, K00873); pyruvate kinase isozymes R/L (PKLR, K12406).

Reaction sequence 10:
(1) L-Threonine => 2-Oxobutanoate. Reaction R00996: L-Threonine <=> 2-Oxobutanoate + Ammonia [EC 4.3.1.19]. Catalysed by threonine dehydratase (ilvA, tdcB, K01754); L-serine/L-threonine ammonia-lyase (SDS, SDH, K17989).
(2) 2-Oxobutanoate => (S)-2-Aceto-2-hydroxybutanoate. Reaction R08648 (ilvB, ilvH, ilvM), as in step 6 of reaction sequence 1.
(3) (S)-2-Aceto-2-hydroxybutanoate => (R)-3-Hydroxy-3-methyl-2-oxopentanoate. Reaction R05069 (ilvC), as in step 7 of reaction sequence 1.
(4) (R)-3-Hydroxy-3-methyl-2-oxopentanoate => (R)-2,3-Dihydroxy-3-methylpentanoate. Reaction R05068 (ilvC), as in step 8 of reaction sequence 1.
(5) (R)-2,3-Dihydroxy-3-methylpentanoate => (S)-3-Methyl-2-oxopentanoic acid. Reaction R05070 (ilvD), as in step 9 of reaction sequence 1.
(6) (S)-3-Methyl-2-oxopentanoic acid <=> L-Isoleucine. Reaction R02199 (ilvE), as in step 10 of reaction sequence 1.

Reaction sequence 11:
(1) L-Methionine => S-Adenosyl-L-methionine. Reaction R00177: Orthophosphate + Diphosphate + S-Adenosyl-L-methionine <=> ATP + L-Methionine + H2O [EC 2.5.1.6]. Catalysed by S-adenosylmethionine synthetase (metK, MAT, K00789).
(2) Reaction R10404: S-Adenosyl-L-methionine <=> S-Adenosyl-L-homocysteine [EC 2.1.1.-]. Catalysed by putative AdoMet-dependent methyltransferase (yrrT, K17462).
(3) S-Adenosyl-L-homocysteine => S-Ribosyl-L-homocysteine. Reaction R00194: S-Adenosyl-L-homocysteine + H2O <=> S-Ribosyl-L-homocysteine + Adenine [EC 3.2.2.9]. Catalysed by adenosylhomocysteine nucleosidase (mtnN, mtn, K01243).
(4) S-Ribosyl-L-homocysteine => L-Homocysteine. Reaction R01291: S-Ribosyl-L-homocysteine <=> (S)-4,5-Dihydroxypentane-2,3-dione + L-Homocysteine [EC 4.4.1.21]. Catalysed by S-ribosylhomocysteine lyase (luxS, K07173).
(5) L-Homocysteine => L-Cystathionine. Reaction R10305: O-Acetyl-L-serine + L-Homocysteine <=> L-Cystathionine + Acetate [EC 2.5.1.134]. Catalysed by cystathionine beta-synthase (O-acetyl-L-serine) (mccA, K17216).
(6) L-Cystathionine => L-Cysteine. Reaction R01001: L-Cystathionine + H2O <=> L-Cysteine + Ammonia + 2-Oxobutanoate [EC 4.4.1.1]. Catalysed by cystathionine gamma-lyase (CTH, K01758); cystathionine gamma-lyase / homocysteine desulfhydrase (mccB, K17217).

Reaction sequence 12:
(1) Chorismate => Anthranilate. Reaction R00985: Chorismate + Ammonia <=> Anthranilate + Pyruvate + H2O [EC 4.1.3.27]. Catalysed by anthranilate synthase / indole-3-glycerol phosphate synthase (TRP3, K01656); anthranilate synthase component I (trpE, K01657); anthranilate synthase component II (trpG, K01658); anthranilate synthase/phosphoribosyltransferase (trpGD, K13497); anthranilate synthase / indole-3-glycerol phosphate synthase / phosphoribosylanthranilate isomerase (TRP1, K13501); anthranilate synthase (trpEG, K13503). Alternatively: Reaction R00986: Chorismate + L-Glutamine <=> Anthranilate + Pyruvate + L-Glutamate [EC 4.1.3.27]. Catalysed by anthranilate synthase / indole-3-glycerol phosphate synthase (TRP3, K01656); anthranilate synthase component I (trpE, K01657); anthranilate synthase component II (trpG, K01658); anthranilate synthase/phosphoribosyltransferase (trpGD, K13497); anthranilate synthase / indole-3-glycerol phosphate synthase / phosphoribosylanthranilate isomerase (TRP1, K13501); anthranilate synthase (trpEG, K13503).
(2) Anthranilate => N-(5-Phospho-D-ribosyl)anthranilate. Reaction R01073: N-(5-Phospho-D-ribosyl)anthranilate + Diphosphate <=> Anthranilate + 5-Phospho-alpha-D-ribose 1-diphosphate [EC 2.4.2.18]. Catalysed by anthranilate phosphoribosyltransferase (trpD, K00766); anthranilate synthase/phosphoribosyltransferase (trpGD, K13497).
(3) Reaction R03509: N-(5-Phospho-D-ribosyl)anthranilate <=> 1-(2-Carboxyphenylamino)-1-deoxy-D-ribulose 5-phosphate [EC 5.3.1.24]. Catalysed by phosphoribosylanthranilate isomerase (trpF, K01817); indole-3-glycerol phosphate synthase / phosphoribosylanthranilate isomerase (trpCF, K13498); anthranilate synthase / indole-3-glycerol phosphate synthase / phosphoribosylanthranilate isomerase (TRP1, K13501); phosphoribosyl isomerase A (priA, K24017).
(4) 1-(2-Carboxyphenylamino)-1-deoxy-D-ribulose 5-phosphate => Indoleglycerol phosphate. Reaction R03508: 1-(2-Carboxyphenylamino)-1-deoxy-D-ribulose 5-phosphate <=> Indoleglycerol phosphate + CO2 + H2O [EC 4.1.1.48]. Catalysed by indole-3-glycerol phosphate synthase (trpC, K01609); anthranilate synthase / indole-3-glycerol phosphate synthase (TRP3, K01656); indole-3-glycerol phosphate synthase / phosphoribosylanthranilate isomerase (trpCF, K13498); anthranilate synthase / indole-3-glycerol phosphate synthase / phosphoribosylanthranilate isomerase (TRP1, K13501).
(5) Indoleglycerol phosphate => L-Tryptophan. Reaction R02722: L-Serine + Indoleglycerol phosphate <=> L-Tryptophan + D-Glyceraldehyde 3-phosphate + H2O [EC 4.2.1.20]. Catalysed by tryptophan synthase (TRP, K01694); tryptophan synthase alpha chain (trpA, K01695); tryptophan synthase beta chain (trpB, K01696); tryptophan synthase beta chain (trpB, K06001).

Reaction sequence 13:
(1) L-Glutamate => N-Acetyl-L-glutamate. Reaction R00259 (ARG2, argA, argJ, NAGS, argHA, argAB, N-acetylglutamate synthase, argO, bifunctional N-acetylglutamate synthase/kinase), as in step 1 of reaction sequence 5.
(2) N-Acetyl-L-glutamate => N-Acetyl-L-glutamate 5-phosphate. Reaction R02649 (argB, ARG56, bifunctional N-acetylglutamate synthase/kinase), as in step 2 of reaction sequence 5.
(3) N-Acetyl-L-glutamate 5-phosphate => N-Acetyl-L-glutamate 5-semialdehyde. Reaction R03443 (argC, ARG56), as in step 3 of reaction sequence 5.
(4) N-Acetyl-L-glutamate 5-semialdehyde => N-Acetylornithine. Reaction R02283 (argD), as in step 4 of reaction sequence 5.
(5) N-Acetylornithine => L-Ornithine. Reaction R00669: N-Acetylornithine + H2O <=> Acetate + L-Ornithine [EC 3.5.1.14, 3.5.1.16]. Catalysed by acetylornithine deacetylase (argE, K01438); aminoacylase (ACY1, K14677). Alternatively: Reaction R02282: N-Acetylornithine + L-Glutamate <=> L-Ornithine + N-Acetyl-L-glutamate [EC 2.3.1.35]. Catalysed by glutamate N-acetyltransferase / amino-acid N-acetyltransferase (argJ, K00620).

Reaction sequence 14:
(1) Ammonia => Carbamoyl phosphate. Reaction R00149: 2 ATP + Ammonia + CO2 + H2O <=> 2 ADP + Orthophosphate + Carbamoyl phosphate [EC 6.3.4.16]. Catalysed by carbamoyl-phosphate synthase (ammonia) (CPS1, K01948).
(2) Carbamoyl phosphate + L-Ornithine => L-Citrulline. Reaction R01398: Carbamoyl phosphate + L-Ornithine <=> Orthophosphate + L-Citrulline [EC 2.1.3.3]. Catalysed by ornithine carbamoyltransferase (OTC, argF, K00611).
(3) L-Citrulline + L-Aspartate => N-(L-Arginino)succinate. Reaction R01954 (argG), as in step 7 of reaction sequence 5.
(4) N-(L-Arginino)succinate => L-Arginine + Fumarate. Reaction R01086 (argH, argHA), as in step 8 of reaction sequence 5.
(5) L-Arginine => L-Ornithine + Urea. Reaction R00551: L-Arginine + H2O <=> L-Ornithine + Urea [EC 3.5.3.1]. Catalysed by arginase (rocF, arg, K01476).

Reaction sequence 15:
(1) L-2-Aminoadipate => LysW-gamma-L-alpha-aminoadipate. Reaction R09775: L-2-Aminoadipate + alpha-Aminoadipate carrier protein LysW + ATP <=> LysW-gamma-L-alpha-aminoadipate + ADP + Orthophosphate [EC 6.3.2.43]. Catalysed by [lysine-biosynthesis-protein LysW]---L-2-aminoadipate ligase (lysX, K05827).
(2) LysW-gamma-L-alpha-aminoadipate => LysW-gamma-L-alpha-aminoadipyl 6-phosphate. Reaction R09776: LysW-gamma-L-alpha-aminoadipate + ATP <=> LysW-gamma-L-alpha-aminoadipyl 6-phosphate + ADP [EC 2.7.2.17]. Catalysed by [amino group carrier protein]-L-2-aminoadipate/L-glutamate 6-kinase (lysZ, argB, K05828).
(3) LysW-gamma-L-alpha-aminoadipyl 6-phosphate => LysW-gamma-L-alpha-aminoadipate 6-semialdehyde. Reaction R09777: LysW-gamma-L-alpha-aminoadipyl 6-phosphate + NADPH + H+ <=> LysW-gamma-L-alpha-aminoadipate 6-semialdehyde + NADP+ + Orthophosphate [EC 1.2.1.103]. Catalysed by [amino group carrier protein]-6-phospho-L-2-aminoadipate/5-phospho-L-glutamate reductase (lysY, argC, K05829).
(4) LysW-gamma-L-alpha-aminoadipate 6-semialdehyde => LysW-gamma-L-lysine. Reaction R09778: LysW-gamma-L-alpha-aminoadipate 6-semialdehyde + L-Glutamate <=> LysW-gamma-L-lysine + 2-Oxoglutarate [EC 2.6.1.118]. Catalysed by [amino-group carrier protein]-gamma-(L-lysyl/L-ornithyl)-L-glutamate aminotransferase (lysJ, argD, K05830).
(5) LysW-gamma-L-lysine => L-Lysine. Reaction R09779: LysW-gamma-L-lysine + H2O <=> L-Lysine + alpha-Aminoadipate carrier protein LysW [EC 3.5.1.130]. Catalysed by [amino group carrier protein]-lysine/ornithine hydrolase (lysK, argE, K05831).

Reaction sequence 16:
(1) 2-Oxoglutarate + Acetyl-CoA => (R)-2-Hydroxybutane-1,2,4-tricarboxylate. Reaction R00271: Acetyl-CoA + H2O + 2-Oxoglutarate <=> (R)-2-Hydroxybutane-1,2,4-tricarboxylate + CoA [EC 2.3.3.14]. Catalysed by homocitrate synthase (LYS21, LYS20, K01655); methanogen homocitrate synthase (aksA, K10977).
(2) (R)-2-Hydroxybutane-1,2,4-tricarboxylate => (Z)-But-1-ene-1,2,4-tricarboxylate. Reaction R03444: (R)-2-Hydroxybutane-1,2,4-tricarboxylate <=> (Z)-But-1-ene-1,2,4-tricarboxylate + H2O [EC 4.2.1.114, 4.2.1.-]. Catalysed by methanogen homoaconitase large subunit (aksD, K16792); methanogen homoaconitase small subunit (aksE, K16793); homoaconitase (ACO2, K17450).
(3) (Z)-But-1-ene-1,2,4-tricarboxylate => Homoisocitrate. Reaction R04371: Homoisocitrate <=> (Z)-But-1-ene-1,2,4-tricarboxylate + H2O [EC 4.2.1.114, 4.2.1.36]. Catalysed by homoaconitate hydratase (LYS4, K01705); methanogen homoaconitase large subunit (aksD, K16792); methanogen homoaconitase small subunit (aksE, K16793).
  Alternative to steps 2-3: Reaction R09720: (R)-2-Hydroxybutane-1,2,4-tricarboxylate <=> Homoisocitrate [EC 4.2.1.114]. Catalysed by methanogen homoaconitase large subunit (aksD, K16792); methanogen homoaconitase small subunit (aksE, K16793).
(4) Homoisocitrate => 2-Oxoadipate. Reaction R01934: Homoisocitrate + NAD+ <=> 2-Oxoadipate + CO2 + NADH + H+ [EC 1.1.1.286, 1.1.1.87]. Catalysed by homoisocitrate dehydrogenase (LYS12, K05824); methanogen homoisocitrate dehydrogenase (aksF, K10978); isocitrate--homoisocitrate dehydrogenase (HICDH, K17753).

This pathway is Biosynthesis of amino acids.
KEGG reference pathway map01230
Class: Pathway map

This map presents a modular architecture of the biosynthesis pathways of twenty amino acids, which may be viewed as consisting of the core part and its extensions. The core part is the KEGG module for conversion of three-carbon compounds from glyceraldehyde-3P to pyruvate, together with the pathways around serine and glycine. This KEGG module is the most conserved one in the KEGG MODULE database and is found in almost all the completely sequenced genomes. The extensions are the pathways containing the reaction modules RM001, RM033, RM032, and RM002 for biosynthesis of branched-chain amino acids (left) and basic amino acids (bottom), and the pathways for biosynthesis of histidine and aromatic amino acids (top right). It is interesting to note that the so-called essential amino acids that cannot be synthesized in human and other organisms generally appear in these extensions. Furthermore, the bottom extension of basic amino acids appears to be most divergent containing multiple pathways for lysine biosynthesis and multiple gene sets for arginine biosynthesis.
